MNXR167936: reaction in the MetaNetX namespace

Reaction: 1-(5Z,8Z,11Z,14Z-eicosatetraenoyl)-glycerol (MNXM32719) + 1-octadecanoyl-sn-glycero-3-phosphocholine (MNXM734086) = 1-octadecanoyl-2-(5Z,8Z,11Z,14Z-eicosatetraenoyl)-sn-glycero-3-phosphocholine (MNXM739502) + glycerol (MNXM89612)
Mass and charge balanced.
Compounds:
- 1-(5Z,8Z,11Z,14Z-eicosatetraenoyl)-glycerol (MNXM32719; chebi:75612), C23H38O4, charge 0, SMILES CCCCC/C=C\C/C=C\C/C=C\C/C=C\CCCC(=O)OCC(O)CO
- 1-octadecanoyl-sn-glycero-3-phosphocholine (MNXM734086; chebi:73858), C26H54NO7P, charge 0, SMILES CCCCCCCCCCCCCCCCCC(=O)OC[C@@H](O)COP(=O)([O-])OCC[N+](C)(C)C
- 1-octadecanoyl-2-(5Z,8Z,11Z,14Z-eicosatetraenoyl)-sn-glycero-3-phosphocholine (MNXM739502; chebi:74965), C46H84NO8P, charge 0, SMILES CCCCC/C=C\C/C=C\C/C=C\C/C=C\CCCC(=O)O[C@H](COC(=O)CCCCCCCCCCCCCCCCC)COP(=O)([O-])OCC[N+](C)(C)C
- glycerol (MNXM89612; chebi:17754), C3H8O3, charge 0, SMILES OCC(O)CO

The same reaction in each source database:
- Rhea 41099: 1-octadecanoyl-2-(5Z,8Z,11Z,14Z-eicosatetraenoyl)-sn-glycero-3-phosphocholine + glycerol = 1-(5Z,8Z,11Z,14Z-eicosatetraenoyl)-glycerol + 1-octadecanoyl-sn-glycero-3-phosphocholine
